Candidate Homo sapiens genes, from OCR of the figure and alias matching: ATG12, MTOR, ATG7, ATG10, MLST8, ATG3, ULK1, DEPTOR, SNAR-E

Caption: The process and main regulatory mechanisms of autophagy. Autophagy is a tightly regulated degradation process that proceeds through initiation, nucleation, elongation, fusion and degradation. The process begins with the activation of the ULK1 complex (ULK1, FIP200, ATG13, ATG101), which is positively regulated by AMPK under energy stress and inhibited by mTORC1 (mTOR, Raptor, mLST8) via the PI3K/AKT pathway under nutrient‐rich conditions. Activated ULK1 phosphorylates the class III PI3K complex, leading to phosphatidylinositol 3‐phosphate (PI3P) production and phagophore nucleation. Phagophore expansion is driven by two ubiquitin‐like conjugation systems: the ATG12 system (ATG7, ATG10, ATG5, ATG16L1) and the LC3 system (LC3/ATG8, ATG4, ATG7, ATG3), where LC3 is lipidated to LC3‐II with the help of the ATG12–ATG5–ATG16L1 complex. The expanding phagophore engulfs cytoplasmic cargo and seals to form an autophagosome, which then fuses with a lysosome in a process mediated by factors such as SNARE complexes and Rab GTPases to form an autolysosome. Finally, the contents are degraded via lysosomal hydrolases for cellular recycling
Paper: Regulatory mechanism of O‐linked N‐acetylglucosamine protein modification on autophagy in cancer. Yizhan Li, et al. Clin Transl Med. 2026 Jan;16(1). PMC12808929, F2
Pathway figure: Process and main regulatory mechanisms of autophagy
